Organism: Homo sapiens

Ligands in cell-cell communication lists:
- EPHB2 (Ephrin type-B receptor 2): listed by Baccin 2019 (via LIANA), ConnectomeDB2025, OmniPath ligrecextra; most lists have ligand and receptor the other way round; inferred from the human pair; PMID 20410461, 22568954
- EPHB3 (Ephrin type-B receptor 3): listed by Baccin 2019 (via LIANA), ConnectomeDB2025, OmniPath ligrecextra; most lists have ligand and receptor the other way round; PMID 22568954, 38426726, 9484836
- EPHB6 (Ephrin type-B receptor 6): listed by CellPhoneDB (via LIANA), ConnectomeDB2025, OmniPath ligrecextra; most lists have ligand and receptor the other way round; inferred from the human pair; PMID 22568954
- EPHA4 (Ephrin type-A receptor 4): listed by Baccin 2019 (via LIANA), ConnectomeDB2025; most lists have ligand and receptor the other way round; inferred from the human pair; PMID 22568954
- EPHB4 (Ephrin type-B receptor 4): listed by Baccin 2019 (via LIANA), ConnectomeDB2025; most lists have ligand and receptor the other way round; inferred from the human pair; PMID 22568954
- EFNA5 (Ephrin-A5): listed by NicheNet v1; predicted
- EPHB1 (Ephrin type-B receptor 1): listed by ConnectomeDB2025; most lists have ligand and receptor the other way round; inferred from the human pair; PMID 22568954
- RELN (Reelin): listed by ConnectomeDB2025; inferred from the human pair; PMID 21460838

Receptor: EFNB3
Protein name: Ephrin-B3